Organism: Homo sapiens
Category: Metabolite Pathway / Drug Action

## Compounds and other labels in the diagram
Amino acids; Bacterial Ribosome; Kanamycin

## Description
Kanamycin is an antibiotic from the aminoglycoside family. It is used to treat a variety of infections caused by different bacteria. This drug is administered orally, intravenously, or by an intramuscular injection. Kanamycin is derived from Streptomyces kanamyceticus. It acts by binding irreversibly to the 30S subunit of the ribosome and 16S rRNA as it interferes with protein synthesis and wobble base pairing in tRNA. Specifically, this drug binds four nucleotides of the 16S rRNA and a single amino acid of the S12 protein. Interference in protein synthesis causes misreading leading to non-functional and toxic peptides, leading to the death of the bacteria. Like most aminoglycosides, it is associated with nephrotoxicity and ototoxicity.

## References
PMID 29126136, PMID 17139284, PMID 17016423

Pathway: Kanamycin Action Pathway (new) (SMP0126753, PW128357)